ferrous sulfate
Carassius auratus, Comparative Toxicogenomics Database, MeSH C020748

Ferrous sulfate results in decreased activity of protein:
- CAT, G6PD, GSR (PMID 16735067)
